Possible Homo sapiens genes, matched automatically to the figure's text: SNHG12, SNHG14, NUTM2A-AS1, MIR17HG, HOXA-AS2, MIR637, AKT3, TET1, BAX, UHRF1, ZEB1, RELA

Caption: Multiple lncRNAs regulate the PD-1/PD-L1 pathway in cancer
Paper: The role of lncRNAs and circRNAs in the PD-1/PD-L1 pathway in cancer immunotherapy. Wenxiao Jiang, et al. Mol Cancer. 2021;20:116. PMC8424797, F2
Pathway figure: LncRNAs and circRNAs in the PD-1/PD-L1 pathway in cancer immunotherapy
